iYali: Purine metabolism
Organism: Yarrowia lipolytica
47 reactions and 36 genes.

1. 3',5'-cyclic-nucleotide phosphodiesterase, EC 3.1.4.53
   3',5'-cyclic dAMP + H2O => dAMP + H+  (cytoplasm)
   Genes: YALI0A08041g
   Note: Reaction included due to orthology with S. cerevisiae gene, added by getModelFromHomology

2. 3',5'-cyclic-nucleotide phosphodiesterase, EC 3.1.4.53
   3',5'-cyclic IMP + H2O => H+ + IMP  (cytoplasm)
   Genes: YALI0A08041g
   Note: Reaction included due to orthology with S. cerevisiae gene, added by getModelFromHomology

3. 5'-nucleotidase (IMP), EC 3.1.3.99
   H2O + IMP => inosine + phosphate  (cytoplasm)
   Genes: YALI0E11913g
   Evidence: PMID 12735798
   Note: Reaction included due to orthology and bidirectional BLAST with S. cerevisiae gene, added by getModelFromHomology

4. adenylosuccinate synthase, EC 6.3.4.4
   GTP + IMP + L-aspartate => adenylo-succinate + GDP + 2 H+ + phosphate  (cytoplasm)
   Genes: YALI0E28963g
   Note: Reaction included due to orthology and bidirectional BLAST with S. cerevisiae gene, added by getModelFromHomology

5. adenylosuccinate lyase, EC 4.3.2.2
   adenylo-succinate <=> AMP + fumarate  (cytoplasm)
   Genes: YALI0B17402g
   Note: Reaction included due to orthology and bidirectional BLAST with S. cerevisiae gene, added by getModelFromHomology

6. IMP dehydrogenase, EC 1.1.1.205
   H2O + IMP + NAD => H+ + NADH + xanthosine-5-phosphate  (cytoplasm)
   Genes: YALI0D21530g
   Evidence: PMID 11003640
   Note: Reaction included due to orthology and bidirectional BLAST with S. cerevisiae gene, added by getModelFromHomology

7. GMP synthase, EC 6.3.5.2
   ATP + H2O + L-glutamine + xanthosine-5-phosphate => AMP + diphosphate + GMP + 2 H+ + L-glutamate  (cytoplasm)
   Genes: YALI0B16104g
   Note: Reaction included due to orthology and bidirectional BLAST with S. cerevisiae gene, added by getModelFromHomology

8. guanylate kinase, EC 2.7.4.8
   ATP + GMP <=> ADP + GDP  (cytoplasm)
   Genes: YALI0C16434g
   Note: Reaction included due to orthology with S. cerevisiae gene, added by getModelFromHomology

9. guanylate kinase (GMP:dATP), EC 2.7.4.8
   dATP + GMP <=> dADP + GDP  (cytoplasm)
   Genes: YALI0C16434g
   Note: Reaction included due to orthology with S. cerevisiae gene, added by getModelFromHomology

10. inosine monophosphate cyclohydrolase, EC 2.1.2.3, 3.5.4.10
   phosphoribosyl-formamido-carboxamide <=> H2O + IMP  (cytoplasm)
   Genes: YALI0D24409g
   Note: Reaction included due to orthology and bidirectional BLAST with S. cerevisiae gene, added by getModelFromHomology

11. 3',5'-cyclic-nucleotide phosphodiesterase, EC 3.1.4.53
   3',5'-cyclic CMP + H2O => CMP + H+  (cytoplasm)
   Genes: YALI0A08041g
   Note: Reaction included due to orthology with S. cerevisiae gene, added by getModelFromHomology

12. adenosine kinase, EC 2.7.1.20
   adenosine + ATP => ADP + AMP + H+  (cytoplasm)
   Genes: YALI0F23463g
   Note: Reaction included due to orthology and bidirectional BLAST with S. cerevisiae gene, added by getModelFromHomology

13. adenosine monophosphate deaminase, EC 3.5.4.6
   AMP + H+ + H2O => ammonium + IMP  (cytoplasm)
   Genes: YALI0E11495g
   Note: Reaction included due to orthology and bidirectional BLAST with S. cerevisiae gene, added by getModelFromHomology

14. adenylate cyclase, EC 4.6.1.1
   ATP => 3',5'-cyclic AMP + diphosphate  (cytoplasm)
   Genes: YALI0B18759g
   Note: Reaction included due to orthology with S. cerevisiae gene, added by getModelFromHomology

15. 3',5'-cyclic-nucleotide phosphodiesterase, EC 3.1.4.17, 3.1.4.53
   3',5'-cyclic AMP + H2O => AMP + H+  (cytoplasm)
   Genes: YALI0A08041g or YALI0E32527g
   Note: Reaction included due to orthology with S. cerevisiae gene, added by getModelFromHomology

16. ATP adenylyltransferase, EC 2.7.7.5, 2.7.7.53
   ADP + ATP + H+ => P(1),P(4)-bis(5'-adenosyl) tetraphosphate + phosphate  (cytoplasm)
   Genes: YALI0F30349g
   Note: Reaction included due to orthology with S. cerevisiae gene, added by getModelFromHomology

17. Ap4A hydrolase, EC 3.6.1.29
   H2O + P(1),P(4)-bis(5'-adenosyl) tetraphosphate <=> 2 ADP + 2 H+  (cytoplasm)
   Genes: YALI0E32736g
   Note: Reaction curated in iYali4.0

18. guanine deaminase, EC 3.5.4.3
   guanine + H+ + H2O => 9H-xanthine + ammonium  (cytoplasm)
   Genes: YALI0E25740g
   Evidence: PMID 15565584
   Note: Reaction included due to orthology and bidirectional BLAST with S. cerevisiae gene, added by getModelFromHomology

19. xanthine dehydrogenase, EC 1.17.1.4
   9H-xanthine + H2O + NAD => urate + H+ + NADH  (cytoplasm)
   Genes: YALI0A06974g
   Note: Manual curation from iYali4

20. urate oxidase, EC 1.7.3.3
   urate + H2O + oxygen => 5-hydroxyisourate + hydrogen peroxide  (cytoplasm)
   Genes: YALI0F09251g
   Note: Manual curation from iYali4

21. hydroxyisourate hydrolase, EC 3.5.2.17
   5-hydroxyisourate + H2O => OHCU  (cytoplasm)
   Genes: YALI0F22605g
   Note: Manual curation from iYali4

22. OHCU decarboxylase, EC 4.1.1.97
   OHCU <=> allantoin + carbon dioxide  (cytoplasm)
   Genes: YALI0A01111g
   Note: Manual curation from iYali4

23. allantoinase, reaction, EC 3.5.2.5
   allantoin + H2O <=> allantoate + H+  (cytoplasm)
   Genes: YALI0F23243g
   Evidence: PMID 4604238
   Note: Reaction included due to orthology and bidirectional BLAST with S. cerevisiae gene, added by getModelFromHomology

24. allantoate amidinohydrolase, EC 3.5.3.4
   allantoate + H2O <=> urea + ureidoglycolic acid  (cytoplasm)
   Genes: YALI0D18337g
   Evidence: PMID 4604238
   Note: Reaction included due to orthology and bidirectional BLAST with S. cerevisiae gene, added by getModelFromHomology

25. ureidoglycolate hydrolase, EC 4.3.2.3
   2 H+ + H2O + ureidoglycolic acid => 2 ammonium + carbon dioxide + glyoxylate  (cytoplasm)
   Genes: YALI0F06710g
   Evidence: PMID 1776360
   Note: Reaction included due to orthology with S. cerevisiae gene, added by getModelFromHomology

26. ADP-ribose ribophosphohydrolase, EC 3.6.1.13
   ADP-ribose + H2O => AMP + 2 H+ + ribose-5-phosphate  (cytoplasm)
   Genes: YALI0F26125g
   Note: Reaction curated by previous model reconstruction (iNL895, iYL619_PCP, etc.)

27. phosphoribosylpyrophosphate synthetase, EC 2.7.6.1
   ATP + ribose-5-phosphate => AMP + H+ + PRPP  (cytoplasm)
   Genes: (YALI0E32351g and YALI0B00836g) or (YALI0F25047g and YALI0B13552g)
   Evidence: PMID 10212224
   Note: Reaction included due to orthology and bidirectional BLAST with S. cerevisiae gene, added by getModelFromHomology, manual curated grRules

28. adenine phosphoribosyltransferase, EC 2.4.2.7
   adenine + PRPP => AMP + diphosphate  (cytoplasm)
   Genes: YALI0D05797g
   Evidence: PMID 9864350
   Note: Reaction included due to orthology with S. cerevisiae gene, added by getModelFromHomology

29. guanine phosphoribosyltransferase, EC 2.4.2.8
   guanine + PRPP => diphosphate + GMP  (cytoplasm)
   Genes: YALI0E16753g
   Note: Reaction included due to orthology and bidirectional BLAST with S. cerevisiae gene, added by getModelFromHomology

30. hypoxanthine phosphoribosyltransferase (Hypoxanthine), EC 2.4.2.8
   hypoxanthine + PRPP => diphosphate + IMP  (cytoplasm)
   Genes: YALI0E16753g
   Note: Reaction included due to orthology and bidirectional BLAST with S. cerevisiae gene, added by getModelFromHomology

31. phosphoribosylpyrophosphate amidotransferase, EC 2.4.2.14
   H2O + L-glutamine + PRPP => 5-phosphoribosylamine + diphosphate + L-glutamate  (cytoplasm)
   Genes: YALI0B15304g
   Note: Reaction included due to orthology and bidirectional BLAST with S. cerevisiae gene, added by getModelFromHomology

32. phosphoribosylglycinamidine synthetase, EC 6.3.3.1, 6.3.4.13
   5-phosphoribosylamine + ATP + L-glycine => 5-phospho-ribosyl-glycineamide + ADP + H+ + phosphate  (cytoplasm)
   Genes: YALI0F21010g
   Note: Reaction included due to orthology and bidirectional BLAST with S. cerevisiae gene, added by getModelFromHomology

33. glycinamide ribotide transformylase, EC 2.1.2.2
   10-formyl-THF + 5-phospho-ribosyl-glycineamide => 5'-phosphoribosyl-N-formylglycineamide + H+ + THF  (cytoplasm)
   Genes: YALI0D03069g
   Note: Reaction included due to orthology and bidirectional BLAST with S. cerevisiae gene, added by getModelFromHomology

34. 5'-phosphoribosylformyl glycinamidine synthetase, EC 6.3.5.3
   5'-phosphoribosyl-N-formylglycineamide + ATP + H2O + L-glutamine => 5'-phosphoribosyl-N-formylglycineamidine + ADP + H+ + L-glutamate + phosphate  (cytoplasm)
   Genes: YALI0F30019g
   Note: Reaction included due to orthology and bidirectional BLAST with S. cerevisiae gene, added by getModelFromHomology

35. phopshoribosylaminoimidazole synthetase, EC 6.3.3.1, 6.3.4.13
   5'-phosphoribosyl-N-formylglycineamidine + ATP => 5'-phosphoribosyl-5-aminoimidazole + ADP + 2 H+ + phosphate  (cytoplasm)
   Genes: YALI0F21010g
   Note: Reaction included due to orthology and bidirectional BLAST with S. cerevisiae gene, added by getModelFromHomology

36. phosphoribosylaminoimidazole-carboxylase, EC 4.1.1.21
   5'-phosphoribosyl-5-aminoimidazole + ATP + carbon dioxide + H2O => ADP + H+ + phosphate + phosphoribosyl-carboxy-aminoimidazole  (cytoplasm)
   Genes: YALI0B23188g
   Note: Reaction included due to orthology and bidirectional BLAST with S. cerevisiae gene, added by getModelFromHomology

37. phosphoribosyl amino imidazolesuccinocarbozamide synthetase, EC 6.3.2.6
   ATP + L-aspartate + phosphoribosyl-carboxy-aminoimidazole <=> 5'-phosphoribosyl-4-(N-succinocarboxamide)-5-aminoimidazole + ADP + H+ + phosphate  (cytoplasm)
   Genes: YALI0E33033g
   Note: Reaction included due to orthology and bidirectional BLAST with S. cerevisiae gene, added by getModelFromHomology

38. adenylosuccinate lyase (AICAR), EC 4.3.2.2
   5'-phosphoribosyl-4-(N-succinocarboxamide)-5-aminoimidazole => AICAR + fumarate  (cytoplasm)
   Genes: YALI0B17402g
   Note: Reaction included due to orthology and bidirectional BLAST with S. cerevisiae gene, added by getModelFromHomology

39. phosphoribosylaminoimidazolecarboxamide formyltransferase, EC 2.1.2.3, 3.5.4.10
   10-formyl-THF + AICAR <=> phosphoribosyl-formamido-carboxamide + THF  (cytoplasm)
   Genes: YALI0D24409g
   Note: Reaction included due to orthology and bidirectional BLAST with S. cerevisiae gene, added by getModelFromHomology

40. glycinamide ribonucleotide transformylase, EC 2.1.2.-
   5-phospho-ribosyl-glycineamide + ATP + formate => 5'-phosphoribosyl-N-formylglycineamide + ADP + phosphate  (cytoplasm)
   Genes: YALI0B23188g
   Note: Reaction curated by previous model reconstruction (iNL895, iYL619_PCP, etc.)

41. GTP diphosphohydrolase (diphosphate-forming);, EC 3.6.1.19
   GTP + H2O => diphosphate + GMP + H+  (cytoplasm)
   Genes: YALI0B22924g
   Note: Reaction included from KEGG

42. GTP diphosphate-lyase (cyclizing; 3',5'-cyclic-GMP-forming), EC 4.6.1.1
   GTP + H2O => 3',5'-cyclic GMP + diphosphate + H+  (cytoplasm)
   Genes: YALI0B18759g
   Note: Reaction included from KEGG

43. 3',5'-cyclic-nucleotide phosphodiesterase, EC 3.1.4.53
   3',5'-cyclic GMP + H2O => GMP + H+  (cytoplasm)
   Genes: YALI0A08041g
   Note: Reaction included due to orthology with S. cerevisiae gene, added by getModelFromHomology

44. Inosine 5'-triphosphate pyrophosphohydrolase, EC 3.6.1.19
   H2O + ITP => diphosphate + H+ + IMP  (cytoplasm)
   Genes: YALI0B22924g
   Note: Reaction included from KEGG

45. 2'-Deoxyguanosine 5'-triphosphate diphosphohydrolase, EC 3.6.1.19
   dGTP + H2O => dGMP + diphosphate + H+  (cytoplasm)
   Genes: YALI0B22924g
   Note: Reaction included from KEGG

46. deoxyguanylate kinase (dGMP:ATP), EC 2.7.4.8
   ATP + dGMP <=> ADP + dGDP  (cytoplasm)
   Genes: YALI0C16434g
   Note: Reaction included due to orthology with S. cerevisiae gene, added by getModelFromHomology

47. 2'-Deoxyinosine-5'-triphosphate pyrophosphohydrolase, EC 3.6.1.19
   dITP + H2O => 2'-deoxyinosine-5-phosphate + diphosphate + H+  (cytoplasm)
   Genes: YALI0B22924g
   Note: Reaction included from KEGG